Curated chemical-gene interactions, Comparative Toxicogenomics Database
Organism: organism not stated

Interactions in context:
- the compound inhibits the reaction [XDH protein alternative form results in increased chemical synthesis of Uric Acid] (PMID 19231354)
- the compound inhibits the reaction [XDH protein alternative form results in increased reduction of bis(2,9-dimethyl-1,10-phenanthroline)copper(II)] (PMID 19231354)

Compound: gallocatechol (MeSH C057580)
